New Function of Type I IFN: Induction of Autophagy
New Function of Type I IFN: Induction of Autophagy. Hana Schmeisser, et al. J Interferon Cytokine Res. 2014 Feb 1;34(2):71-78. PMC3924851, F3

Proposed model of induction of autophagy by type I IFN. Type I IFNs activate the JAK/STAT pathway, which results in the production of ISGs. Additionally, type I IFNs activate PI3K/AKT/mTOR signaling pathway. We propose that at later time points, negative regulators of PI3K/AKT/mTOR pathway are induced, which inhibit mTORC1 activity and lead to induction of autophagy.

Possible Homo sapiens genes, matched automatically to the figure's text: PIK3R6, AKT1, RPTOR, PIK3CD, PIK3R3, IFNA1, PIK3R4, MTOR, AKT2, PIK3R5, AKT3, PIK3CB, PIK3CG, PIK3CA
